Pathway figure: Metabolic reprogramming of amino acids due to coordinated transporters
Paper: Metabolic reprogramming: the emerging concept and associated therapeutic strategies. Go J. Yoshida. J Exp Clin Cancer Res. 2015;34:111. PMC4595070, F6
Automatic matches of the figure's words to Homo sapiens gene names (unchecked): SLC7A11, MTOR, SIRT4, H6PD, SLC1A5, RPTOR

Caption: Metabolic reprogramming of amino acids due to coordinated transporters. ASCT2/LAT1 and xCT/CD98hc transporter complexes in tumor cells activate the mTORC1-SIRT4-GDH axis and glutathione synthesis, respectively. The former pathway promotes conversion of glutamate into alpha-KG, a substrate of the TCA cycle, whereas the latter pathway maintains redox status
